Organism: Clostridium botulinum (strain Okra / Type B1)

Sub-pathway: L-histidine from 5-phospho-alpha-D-ribose 1-diphosphate
Step 1 of 9: ATP phosphoribosyltransferase, gene hisG (CLD_2986), UniProt B1ILA4, EC 2.4.2.17
  1-(5-phospho-beta-D-ribosyl)-ATP + diphosphate = 5-phospho-alpha-D-ribose 1-diphosphate + ATP [RHEA:18473]
  Location: Cytoplasm
  Evidence for the pathway: by sequence model
Step 1 of 9: ATP phosphoribosyltransferase regulatory subunit, gene hisZ (CLD_2987), UniProt B1ILA3
  Location: Cytoplasm
  Function: Required for the first step of histidine biosynthesis. May allow the feedback regulation of ATP phosphoribosyltransferase activity by histidine.
  Evidence for the pathway: by sequence model
Step 2 of 9: Phosphoribosyl-ATP pyrophosphatase, gene hisE (CLD_2978), UniProt B1ILB2, EC 3.6.1.31
  1-(5-phospho-beta-D-ribosyl)-ATP + H2O = 1-(5-phospho-beta-D-ribosyl)-5'-AMP + diphosphate + H(+) [RHEA:22828]
  Location: Cytoplasm
  Evidence for the pathway: by sequence model
Step 3 of 9: Phosphoribosyl-AMP cyclohydrolase, gene hisI (CLD_2979), UniProt B1ILB1, EC 3.5.4.19
  1-(5-phospho-beta-D-ribosyl)-5'-AMP + H2O = 1-(5-phospho-beta-D-ribosyl)-5-[(5-phospho-beta-D-ribosylamino)methylideneamino]imidazole-4-carboxamide [RHEA:20049]
  Cofactors: Mg(2+), Zn(2+)
  Location: Cytoplasm
  Evidence for the pathway: by sequence model
Step 4 of 9: 1-(5-phosphoribosyl)-5-[(5-phosphoribosylamino)methylideneamino] imidazole-4-carboxamide isomerase, gene hisA (CLD_2982), UniProt B1ILA8, EC 5.3.1.16
  1-(5-phospho-beta-D-ribosyl)-5-[(5-phospho-beta-D-ribosylamino)methylideneamino]imidazole-4-carboxamide = 5-[(5-phospho-1-deoxy-D-ribulos-1-ylimino)methylamino]-1-(5-phospho-beta-D-ribosyl)imidazole-4-carboxamide [RHEA:15469]
  Location: Cytoplasm
  Evidence for the pathway: by sequence model
Step 5 of 9: Imidazole glycerol phosphate synthase subunit HisF, gene hisF (CLD_2980), UniProt B1ILB0, EC 4.3.2.10
  5-[(5-phospho-1-deoxy-D-ribulos-1-ylimino)methylamino]-1-(5-phospho-beta-D-ribosyl)imidazole-4-carboxamide + L-glutamine = D-erythro-1-(imidazol-4-yl)glycerol 3-phosphate + 5-amino-1-(5-phospho-beta-D-ribosyl)imidazole-4-carboxamide + L-glutamate + H(+) [RHEA:24793]
  Location: Cytoplasm
  Evidence for the pathway: by sequence model
Step 6 of 9: Imidazoleglycerol-phosphate dehydratase, gene hisB (CLD_2984), UniProt B1ILA6, EC 4.2.1.19
  D-erythro-1-(imidazol-4-yl)glycerol 3-phosphate = 3-(imidazol-4-yl)-2-oxopropyl phosphate + H2O [RHEA:11040]
  Location: Cytoplasm
  Evidence for the pathway: by sequence model
Step 7 of 9: Histidinol-phosphate aminotransferase, gene hisC (CLD_2981), UniProt B1ILA9, EC 2.6.1.9
  L-histidinol phosphate + 2-oxoglutarate = 3-(imidazol-4-yl)-2-oxopropyl phosphate + L-glutamate [RHEA:23744]
  Cofactors: pyridoxal 5'-phosphate
  Evidence for the pathway: by sequence model

Pathway: L-histidine biosynthesis (amino-acid biosynthesis) in Clostridium botulinum (strain Okra / Type B1).
